Organism: Homo sapiens

Regulation collected from pathway and interaction resources:
1. ATG4B (Cysteine protease ATG4B) activates (majority of sources) or inhibits [this gene product] [HINT, HPRD, InnateDB, IntAct, Lit-BM-17, SIGNOR, SPIKE; PMID 15187094, 20562859, 28287329, 31625269, 33961781, 16169070, 25126726, 16303767, 14530254]
2. ULK1 (Serine/threonine-protein kinase ULK1) activates [this gene product] [ARN, ELM, HINT, HPRD, IntAct, Lit-BM-17, PhosphoPoint, SIGNOR, SPIKE; PMID 11146101, 17353931, 20562859, 22885598, 31053714, 28253953, 23043107, 25126726, 17145710]
3. ATG3 (Ubiquitin-like-conjugating enzyme ATG3) activates [this gene product] [HINT, HPRD, IntAct, KEGG, SIGNOR, SPIKE; PMID 16303767, 20562859, 26043688, 37252361, 11825910, 17145710]
4. ATG7 (Ubiquitin-like modifier-activating enzyme ATG7) activates [this gene product] [HINT, HPRD, InnateDB, IntAct, KEGG, SPIKE; PMID 11096062, 16303767, 20562859, 11890701, 17145710]
5. NBR1 (Next to BRCA1 gene 1 protein) activates [this gene product] [ELM, HINT, InnateDB, IntAct, KEGG, SIGNOR, SPIKE; PMID 19250911, 21620860, 20562859, 24879152, 23022382]
6. ATG4A (Cysteine protease ATG4A) activates [this gene product] [HINT, KEGG; PMID 28287329, 33961781]
7. DMPK (Myotonin-protein kinase) acts on [this gene product] [HPRD, PhosphoPoint, SPIKE; PMID 16169070, 16713569]
8. TP53INP2 (Tumor protein p53-inducible nuclear protein 2) activates [this gene product] [HINT, InnateDB, KEGG; PMID 19056683, 38726830]
9. WDFY3 (WD repeat and FYVE domain-containing protein 3) inhibits [this gene product] [ELM, HINT, Lit-BM-17, SIGNOR; PMID 24668264, 20562859]
10. ANK3 (Ankyrin-3) activates [this gene product] [SIGNOR; PMID 30504823]
11. TP53INP1 (Tumor protein p53-inducible nuclear protein 1) activates [this gene product] [HINT, HuRI, Lit-BM-17, SIGNOR; PMID 22421968]
12. Signalling regulators without a cited paper, each activates [this gene product]: A1CF, ASIP, ASPA, ATG12, ATG16L1, ATG5, PIGU, ROPN1L [KEGG]
13. Signalling regulators without a cited paper, each inhibits [this gene product]: PRKACA [KEGG]
14. CREB1 (Cyclic AMP-responsive element-binding protein 1) induces transcription of [this gene product] [TFactS; PMID 14973073]
15. hsa-miR-26b* targets the mRNA of [this gene product] [ncRDeathDB; PMID 22135297]
16. hsa-miR-26b-5p targets the mRNA of [this gene product] [ncRDeathDB; PMID 22135297]
17. Binding partners, no direction known: AMBRA1 [BioGRID, ELM; PMID 25215947, 30217973]; ANKFY1 [SPIKE; PMID 20562859]; ATG101 [HINT, Lit-BM-17; PMID 20562859, 24100292]; ATG13 [ELM, HINT, Lit-BM-17; PMID 24290141, 31053714, 20562859, 24100292, 28253953, 23043107]; CALR [HINT, IntAct, Lit-BM-17; PMID 19154346, 20562859]; CLTC [ELM, SPIKE; PMID 18027972, 20562859]; DNAAF4 [SPIKE; PMID 20562859]; FKBP4 [SPIKE; PMID 20562859]; FNBP1 [SPIKE; PMID 20562859]; FOXO6 [KEGG]; [this gene product] [BioGRID, HINT, HPRD, Lit-BM-17; PMID 12367594, 11779480, 18638487, 20562859, 25684205, 32817423, 34389544, 35417087, 35917476, 37252361, 38512999, 38726830]; GABARAPL2 [SPIKE; PMID 20562859]; GABRG2 [BioGRID, HINT, HPRD, Lit-BM-17; PMID 11948245, 12367594, 9892355]; HADHA [SPIKE; PMID 20562859]; HDAC5 [HPRD, SPIKE; PMID 16169070]; IPO5 [SPIKE; PMID 20562859]; KBTBD6 [HINT, IntAct, Lit-BM-17, SPIKE; PMID 20562859, 25684205]; KBTBD7 [HINT, IntAct; PMID 20562859, 25684205]; MAP1LC3A [SPIKE; PMID 20562859]; MAP1LC3C [SPIKE; PMID 20562859]; MPC1 [HPRD, SPIKE; PMID 16169070]; NCOA7 [SPIKE; PMID 20562859]; NEDD4 [HINT, SPIKE; PMID 20562859, 29251248]; NEK9 [HINT, SPIKE; PMID 20562859, 31857374]; NIPSNAP1 [SPIKE; PMID 20562859]; OPRK1 [InnateDB, SPIKE; PMID 16431922]; OPTN [ELM, HINT, KEGG; PMID 21617041, 23805866, 37219487]; PCM1 [ELM, IntAct; PMID 31053714, 31519908, 28712572]; PGS1 [HPRD, SPIKE; PMID 16169070, 17145710]; PI4K2A [HINT, SPIKE; PMID 20562859, 33961781]
18. Binding partners, no direction known: PKP4 [HPRD, SPIKE; PMID 16169070]; PLEKHM1 [ELM, HINT, IntAct, KEGG; PMID 28655748, 25500191, 33452816]; RABGAP1 [SPIKE; PMID 20562859]; RB1CC1 [ELM, HINT; PMID 31053714, 20562859, 28253953]; RCN2 [SPIKE; PMID 20562859]; RETREG1 [ELM, HINT; PMID 29867141, 32620754, 26040720]; SEC62 [ELM, HINT; PMID 32620754, 33961781, 37219487]; SQSTM1 [ELM, HINT, HuRI, InnateDB, IntAct, KEGG, NRF2ome, SPIKE; PMID 31053714, 17580304, 19250911, 20452972, 20562859, 23878278, 24668264, 29426817, 31625269, 37219487, 23022382, 32296183, 33436498]; STBD1 [HINT, IntAct, SPIKE; PMID 20562859, 33961781]; STX17 [ELM, HINT; PMID 32817423]; TBC1D15 [SPIKE; PMID 20562859]; TBC1D2B [SPIKE; PMID 20562859]; TECPR2 [ELM, SPIKE; PMID 26431026, 33213269, 20562859]; TFRC [HPRD, Lit-BM-17; PMID 11997026]; TLE5 [HPRD, SPIKE; PMID 16169070, 16713569]; TSR2 [HINT, HuRI, IntAct; PMID 20562859, 32296183]; TUBB3 [HPRD, SPIKE; PMID 16169070, 17145710]; VPS28 [HPRD, SPIKE; PMID 16169070]

Intercellular roles and location: intracellular
SIGNOR pathways: Autophagy; GABAergic synapse 

Target: GABARAP
Identifier: O95166
Protein name: Gamma-aminobutyric acid receptor-associated protein